LY-2157299
Homo sapiens, Comparative Toxicogenomics Database, MeSH C557799

LY-2157299 results in decreased activity of protein:
- TGFBR1 (PMID 35122773)

Interactions in context:
- LY-2157299 inhibits the reaction [[Dimethyl Sulfoxide co-treated with TGFB1 protein] results in increased expression of ACTA2 mRNA] (PMID 35366062)
- LY-2157299 inhibits the reaction [[Dimethyl Sulfoxide co-treated with TGFB1 protein] results in increased expression of COL1A2 mRNA] (PMID 35366062)
- LY-2157299 inhibits the reaction [TGFB1 protein results in increased phosphorylation of SMAD3 protein] (PMID 35122773)

Effects on cell and tissue processes:
- LY-2157299 inhibits the reaction [[TRIM33 mutant form results in decreased susceptibility to (+)-JQ1 compound] which results in increased cell population proliferation], in Colon, Cell Line, Tumor (PMID 27432991)
